arabinan degradation locus of Bacillus subtilis (PUL0466)

Experimentally studied polysaccharide utilization locus (dbCAN-PUL).
Substrate: arabinan
Direction: degradation
Organism: Bacillus subtilis
Genome: NC_000964.3, 2938330-2948875
Loci: araABDLMNPQ-abfA
Evidence: clone and expression, enzyme activity assay, Northern Blot
PMID: 14973026
CAZyme families: GH51_1
Paper: Transcriptional regulation of genes encoding arabinan-degrading enzymes in Bacillus subtilis. 14973026, J Bacteriol. 2004 Mar;186(5):1287-96. doi: 10.1128/JB.186.5.1287-1296.2004.

Bacillus subtilis produces hemicellulases capable of releasing arabinosyl oligomers and arabinose from plant cell walls. In this work, we characterize the transcriptional regulation of three genes encoding arabinan-degrading enzymes that are clustered with genes encoding enzymes that further catabolize arabinose. The abfA gene comprised in the metabolic operon araABDLMNPQ-abfA and the xsa gene located 23 kb downstream most probably encode alpha-L-arabinofuranosidases (EC 3.2.1.55). Here, we show that the abnA gene, positioned immediately upstream from the metabolic operon, encodes an endo-alpha-1,5-arabinanase (EC 3.2.1.99). Furthermore, by in vivo RNA studies, we inferred that abnA and xsa are monocistronic and are transcribed from sigma(A)-like promoters. Transcriptional fusion analysis revealed that the expression of the three arabinases is induced by arabinose and arabinan and is repressed by glucose. The levels of induction by arabinose and arabinan are higher during early postexponential growth, suggesting a temporal regulation. Moreover, the induction mechanism of these genes is mediated through negative control by the key regulator of arabinose metabolism, AraR. Thus, we analyzed AraR-DNA interactions by in vitro quantitative DNase I footprinting and in vivo analysis of single-base-pair substitutions within the promoter regions of xsa and abnA. The results indicate that transcriptional repression of the abfA and xsa genes is achieved by a tightly controlled mechanism but that the regulation of abnA is more flexible. We suggest that the expression of genes encoding extracellular degrading enzymes of arabinose-containing polysaccharides, transport systems, and intracellular enzymes involved in further catabolism is regulated by a coordinate mechanism triggered by arabinose via AraR.

Genes in order:

BSU_28720 (abfA), 1-1503 (-): CAZyme, GH51_1
BSU_28730 (araQ), 1522-2367 (-): transporter, TC 3.A.1.1.34
BSU_28740 (araP), 2368-3309 (-): transporter, TC 3.A.1.1.34
BSU_28750 (araN), 3345-4646 (-): transporter, TC 3.A.1.1.34
BSU_28760 (egsA), 4677-5861 (-): sn-glycerol-1-phosphate dehydrogenase [NAD+] (catabolic)
BSU_28770 (araL), 5858-6676 (-): glycolytic and pentose phosphate intermediates phosphatase
BSU_28780 (araD), 6654-7343 (-): L-ribulose-5-phosphate 4-epimerase
BSU_28790 (araB), 7360-9042 (-): L-ribulokinase
BSU_28800 (araA), 9056-10546 (-): L-arabinose isomerase